Methylglyoxal degradation in Shewanella baltica (strain OS185)

Class: Secondary metabolite metabolism

Sub-pathway: (R)-lactate from methylglyoxal
Step 2 of 2: Hydroxyacylglutathione hydrolase, gene gloB (Shew185_2011), UniProt A6WMW5, EC 3.1.2.6
  an S-(2-hydroxyacyl)glutathione + H2O = a 2-hydroxy carboxylate + glutathione + H(+) [RHEA:21864]
  Cofactors: Zn(2+)
  Evidence for the pathway: by sequence model
